Reaction: N-Acetyl-beta-chitopentaoside + 4-nitrophenol = p-Nitrophenyl-N-acetyl-beta-chitopentaoside + H2O
Not balanced or not checked.

The same reaction in each source database:
- SABIO-RK: H2O + p-Nitrophenyl-N-acetyl-beta-chitopentaoside = p-Nitrophenol + N-Acetyl-beta-chitopentaoside

Names: lysozyme
EC numbers: 3.2.1.17 (lysozyme)
Source identifiers: SABIO-RK 9730
MetaNetX MNXR133946
